Compound: 4,5alpha-Dihydrocortisone
KEGG compound C03588

Properties
Formula: C21H30O5
Exact mass: 362.2093
Mol weight: 362.46

Reactions
4,5alpha-Dihydrocortisone + NADP+ <=> Cortisone + NADPH + H+ (R02892, EC 1.3.1.22)

Classification
Lipids > ST  Sterol lipids > ST02 Steroids > ST0203 C21 steroids (gluco/mineralocorticoids, progestogins) and derivatives

Cross-references
PubChem: 6379
ChEBI: 16372
LIPIDMAPS: LMST02030096
J-GLOBAL: J236.344E
